Organism: Shouchella clausii (strain KSM-K16) (Alkalihalobacillus clausii)

Sub-pathway: allantoate from (S)-allantoin
Step 1 of 1: Allantoinase, gene allB (ABC3732), UniProt Q5WBJ6, EC 3.5.2.5
  (S)-allantoin + H2O = allantoate + H(+) [RHEA:17029]
  Cofactors: Zn(2+)
  Evidence for the pathway: by sequence model

Pathway: (S)-allantoin degradation (nitrogen metabolism) in Shouchella clausii (strain KSM-K16) (Alkalihalobacillus clausii).
